Regulon: TreR regulon
Species: Clostridium beijerincki NCIMB 8052
Database: RegPrecise 3
Biological process: Trehalose utilization
Effector: Trehalose-6-phosphate
Regulator family: GntR/Others
Regulator locus tag: Cbei_2319
Regulog: TreR - Clostridia-1
Regulator type: Transcription factor
Regulation mode: repressor
Size: 2 genes in 1 operons
Method: comparative genomics reconstruction; positions are relative to the first gene's start codon

Regulated operons:
- treP-treA. Sites: AATATGTTTAAACATATT at -273 (score 4.3); AATTTGTTTAAACAAATA at -197 (score 4.5). Genes: treP (Cbei_2320): Trehalose-specific PTS system, EIIABC component (EC 2.7.1.69); treA (Cbei_2321): Trehalose-6-phosphate hydrolase (EC 3.2.1.93).
